MNXR154935: Baeyer-villiger monooxygenase

Reaction: 11 Methyl decanoate (MNXM1093359) + 39 Nonyl acetate (MNXM1093433) + 50 NADP(+) (MNXM5) + 50 H2O (WATER) = 50 2 Undecanone (MNXM1094421) + 50 O2 (MNXM735438) + 50 NADPH (MNXM738702)
Not balanced or not checked.
Compounds:
- Methyl decanoate (MNXM1093359; biggM:methdca)
- Nonyl acetate (MNXM1093433; biggM:nnac)
- NADP(+) (MNXM5; chebi:58349), C21H25N7O17P3, charge -3, SMILES NC(=O)C1=CC=C[N+]([C@@H]2O[C@H](COP(=O)([O-])OP(=O)([O-])OC[C@H]3O[C@@H](N4C=NC5=C4N=CN=C5N)[C@H](OP(=O)([O-])[O-])[C@@H]3O)[C@@H](O)[C@H]2O)=C1
- H2O (WATER; mnx:WATER), H2O, charge 0, SMILES [H]O[H]
- 2 Undecanone (MNXM1094421; biggM:und2one)
- O2 (MNXM735438; chebi:15379), O2, charge 0, SMILES O=O
- NADPH (MNXM738702; chebi:57783), C21H26N7O17P3, charge -4, SMILES NC(=O)C1=CN([C@@H]2O[C@H](COP(=O)([O-])OP(=O)([O-])OC[C@H]3O[C@@H](N4C=NC5=C4N=CN=C5N)[C@H](OP(=O)([O-])[O-])[C@@H]3O)[C@@H](O)[C@H]2O)C=CC1

The same reaction in each source database:
- BiGG BVMO5 (Baeyer-villiger monooxygenase): H2O H2O + Nicotinamide adenine dinucleotide phosphate + 0.78 Nonyl acetate + 0.22 Methyl decanoate = H+ + Nicotinamide adenine dinucleotide phosphate - reduced + O2 O2 + 2 Undecanone
